Kinase: Cdk2 (cyclin dependent kinase 2)
Species: Mus musculus
Database: PhosphoSitePlus kinase-substrate dataset
Notation: residue and position, then seven residues on each side, with modifiable residues in lower case

Substrates (29):
- Cdk7 (cyclin dependent kinase 7): S164 GLAKsFGsPNRAytH in Pkinase (in vitro)
- Cebpb (CCAAT/enhancer binding protein beta): T188 sSssPPGtPSPADAK (in vivo and in vitro)
- Ciz1 (CDKN1A interacting zinc finger protein 1): T293 TAPKQTQtPDRLPEP (in vitro, human kinase); T192 ARtPSSttPNRKDSS (in vitro); T191 QARtPSSttPNRKDS (in vitro)
- Dnm1l (dynamin 1-like): S622 PIPIMPAsPQKGHAV (in vivo, human kinase)
- E2f5 (E2F transcription factor 5): T251 SQSSTSVtPQKSTMA (in vivo and in vitro)
- Ezh2 (enhancer of zeste 2 polycomb repressive complex 2 subunit): T416 EANsRCQtPIKMKPN (in vivo, human kinase)
- Foxk2 (forkhead box K2): S190 HLISPLPsPTGTISA (in vivo, human kinase); S200 GTISAANsCPSSPRG (in vivo, human kinase)
- Foxo1 (forkhead box O1): S246 EGGkSGksPRRRAAs (in vivo and in vitro, human kinase)
- Foxp3 (forkhead box P3): T175 CTFPRSGtPRKDSNL (in vitro, human kinase); S19 PSLALGPsPGVLPSW (in vitro, human kinase)
- Gata3 (GATA binding protein 3): T155 HLFTFPPtPPKDVsP (in vitro, human kinase)
- Mcm3 (minichromosome maintenance complex component 3): S611 SSDTARTsPVTARTL in MCM_lid (in vitro, human kinase)
- Mcm3ap (minichromosome maintenance complex component 3 associated protein): S502 FWHKKKIsPSKKLFP (in vitro)
- Mcm4 (minichromosome maintenance complex component 4): T19 SSRRGRVtPtQsLRs (in vitro, human kinase); S53 ELLPMPTsPGADLQS (in vitro, human kinase); S3 _____MssPAstPsR (in vivo and in vitro, human kinase)
- Mdm2 (MDM2 proto-oncogene): T216 SSSESTEtPSHQDLD (in vitro, human kinase); T216 SSSESTEtPSHQDLD (in vitro)
- Mlh1 (mutL homolog 1): T495 NASGKEMtAACYPRR (in vitro, human kinase)
- Mybl2 (Myb proto-oncogene like 2): T447 NSLtPKStPVkTLPF (in vivo, human kinase); T497 tPLHRDKtPLHQKYP in Cmyb_C (in vivo, human kinase); T490 SQKVVVTtPLHRDKt in Cmyb_C (in vivo, human kinase); T524 DNtPHtPtPFKNALE in Cmyb_C (in vitro); T447 NSLtPKStPVkTLPF (in vitro); S581 RKPGLRRsPIKKVRK in Cmyb_C (in vitro); S396 RGELIPIsPSTEFGG (in vitro); T408 FGGSGIGtPPSVLKR (in vitro); T522 SMDNtPHtPtPFKNA in Cmyb_C (in vitro); S283 REYQEFssPEtsLPY (in vitro); S455 PVkTLPFsPSQFLNF in Cmyb_C (in vitro); T497 tPLHRDKtPLHQKYP in Cmyb_C (in vitro); T490 SQKVVVTtPLHRDKt in Cmyb_C (in vitro); T519 QKYSMDNtPHtPtPF in Cmyb_C (in vitro); T267 ADLGEVRtPEPPESL (in vitro)
- Myod1 (myogenic differentiation 1): S200 SGDSDASsPRsNCSD in Myf5 (in vitro, human kinase); S200 SGDSDASsPRsNCSD in Myf5 (in vitro)
- Nbn (nibrin): S433 KtPsYQLsPMKFPVA (in vivo, human kinase)
- Npm1 (nucleophosmin 1): T198 VKKsVRdtPAKNAQK (in vitro, human kinase)
- Olig2 (oligodendrocyte transcription factor 2): S14 LVSsRPssPEPDDLF (in vivo, human kinase)
- Pms1 (PMS1 homolog 1, mismatch repair system component): T311 AEVDINLtPDKSQVL in DNA_mis_repair (in vitro, human kinase)
- Pms2 (PMS1 homolog2, mismatch repair system component): T337 ECVDINVtPDKRQIL (in vitro, human kinase)
- Ptpn6 (protein tyrosine phosphatase, non-receptor type 6): S591 DKEKNKGsLKRK___ (in vivo and in vitro, human kinase)
- Rangap1 (RAN GTPase activating protein 1): T411 GSGEEPAtPSRKILD in RanGAP1_C (in vitro, human kinase); S444 stFLsFPsPEKLLRL in RanGAP1_C (in vitro, human kinase)
- Sox2 (SRY (sex determining region Y)-box 2): S39 TGGNQkNsPDRVKRP (in vitro, human kinase); S253 VksEASSsPPVVtSS (in vitro, human kinase); S39 TGGNQkNsPDRVKRP (in vivo); S253 VksEASSsPPVVtSS (in vivo)
- Stmn1 (stathmin 1): S38 sVPdFPLsPPKKKDL in Stathmin (in vivo)
- Terf2 (telomeric repeat binding factor 2): S367 ANLAsPssPAHKHKR (in vivo, human kinase)
- Thrb (thyroid hormone receptor beta): S101 KPFPQVQsPPHSQKK (in vivo and in vitro, human kinase)
- Ubtf (upstream binding transcription factor, RNA polymerase I): S484 DRGKLPEsPKRAEEI in HMG_box_5 (in vivo); S389 INKKQTTsPASKKPS (in vivo and in vitro)
